Reaction: alpha-maltopentaose + alpha,alpha-trehalose = maltooligosyltrehalose + H2O
Not balanced or not checked.
Compounds:
- alpha-maltopentaose (MNXM1104039; chebi:61952), C30H52O26, charge 0, SMILES OC[C@H]1O[C@H](O[C@H]2[C@H](O)[C@@H](O)[C@@H](O[C@H]3[C@H](O)[C@@H](O)[C@@H](O[C@H]4[C@H](O)[C@@H](O)[C@@H](O[C@H]5[C@H](O)[C@@H](O)[C@@H](O)O[C@@H]5CO)O[C@@H]4CO)O[C@@H]3CO)O[C@@H]2CO)[C@H](O)[C@@H](O)[C@@H]1O
- alpha,alpha-trehalose (MNXM1364185; chebi:16551), C12H22O11, charge 0, SMILES OC[C@H]1O[C@H](O[C@H]2O[C@H](CO)[C@@H](O)[C@H](O)[C@H]2O)[C@H](O)[C@@H](O)[C@@H]1O
- maltooligosyltrehalose (MNXM727355; seedM:cpd15993)
- H2O (WATER; mnx:WATER), H2O, charge 0, SMILES [H]O[H]

The same reaction in each source database:
- ModelSEED: H2O + maltooligosyltrehalose = TRHL + Maltopentaose

Names: maltooligosyltrehalose trehalohydrolase; MOTH

Source identifiers: ModelSEED rxn10817
MetaNetX MNXR145683
